LldR - Various betaproteobacteria
Various betaproteobacteria, RegPrecise 3

Biological process: Lactate utilization
Effector: L-lactate
Regulator family: GntR/Others
Regulator type: Transcription factor
Regulation mode: repressor
Genomes: Neisseria meningitidis MC58 (3 genes); Dechloromonas aromatica RCB (5 genes); Thauera sp. MZ1T (4 genes); Chromobacterium violaceum ATCC 12472 (6 genes); Laribacter hongkongensis HLHK9 (6 genes)
Most common sites: AATTGGTCTTACCAATT, AATTGGACTGACCAATC, AATTGGTTTGACCACTA, GATTGGTCAGTCCAATT, CATTGGTAAGACCACAT, GATTGGTAAGACCAGCA

Regulated gene orthologs, most conserved first:
- lldR (Lactate-responsive regulator LldR, GntR family): 4 of 5 genomes (NMB1711, Daro_1767, CV3037, LHK_02842)
- lldE (L-lactate dehydrogenase, Fe-S oxidoreductase subunit LldE): 4 of 5 genomes (Daro_1766, Tmz1t_1715, CV3030, LHK_02843)
- lldG (L-lactate dehydrogenase, subunit LldG): 4 of 5 genomes (Daro_1765, Tmz1t_1717, CV3029, LHK_02844)
- lldF (L-lactate dehydrogenase, Iron-sulfur cluster-binding subunit LldF): 4 of 5 genomes (Daro_1764, Tmz1t_1716, CV3028, LHK_02845)
- dld (D-lactate dehydrogenase): 3 of 5 genomes (Daro_1763, CV3027, LHK_02846)
- lldP (L-lactate permease): 2 of 5 genomes (NMB1712, CV3026)
